RHEA:29763: L-alanyl-gamma-D-glutamyl-meso-2,6-diaminopimelate(out) + ATP + H2O = L-alanyl-gamma-D-glutamyl-meso-2,6-diaminopimelate(in) + ADP + phosphate + H(+)

Left side:
- L-alanyl-gamma-D-glutamyl-meso-2,6-diaminopimelate [L-alanyl-γ-D-glutamyl-meso-diaminopimelate(1−)] (outside): CHEBI:61401; formula C15H25N4O8, charge -1; SMILES C[C@H]([NH3+])C(=O)N[C@H](CCC(=O)N[C@H](CCC[C@H]([NH3+])C(=O)[O-])C(=O)[O-])C(=O)[O-]
- ATP [ATP(4−)]: CHEBI:30616; formula C10H12N5O13P3, charge -4; SMILES Nc1ncnc2c1ncn2[C@@H]1O[C@H](COP(=O)([O-])OP(=O)([O-])OP(=O)([O-])[O-])[C@@H](O)[C@H]1O
- H2O [water]: CHEBI:15377; formula H2O, charge 0; SMILES O
Right side:
- L-alanyl-gamma-D-glutamyl-meso-2,6-diaminopimelate [L-alanyl-γ-D-glutamyl-meso-diaminopimelate(1−)] (inside): CHEBI:61401; formula C15H25N4O8, charge -1; SMILES C[C@H]([NH3+])C(=O)N[C@H](CCC(=O)N[C@H](CCC[C@H]([NH3+])C(=O)[O-])C(=O)[O-])C(=O)[O-]
- ADP [ADP(3−)]: CHEBI:456216; formula C10H12N5O10P2, charge -3; SMILES Nc1ncnc2c1ncn2[C@@H]1O[C@H](COP(=O)([O-])OP(=O)([O-])[O-])[C@@H](O)[C@H]1O
- phosphate [hydrogenphosphate]: CHEBI:43474; formula HO4P, charge -2; SMILES O=P([O-])([O-])O
- H(+) [hydron]: CHEBI:15378; formula H, charge 1; SMILES [H+]
Reaction SMILES (left to right): C[C@H]([NH3+])C(=O)N[C@H](CCC(=O)N[C@H](CCC[C@H]([NH3+])C(=O)[O-])C(=O)[O-])C(=O)[O-].NC1=NC=NC2=C1N=CN2[C@@H]1O[C@H](COP(=O)([O-])OP(=O)([O-])OP(=O)([O-])[O-])[C@@H](O)[C@H]1O.[H]O[H]>>C[C@H]([NH3+])C(=O)N[C@H](CCC(=O)N[C@H](CCC[C@H]([NH3+])C(=O)[O-])C(=O)[O-])C(=O)[O-].NC1=NC=NC2=C1N=CN2[C@@H]1O[C@H](COP(=O)([O-])OP(=O)([O-])[O-])[C@@H](O)[C@H]1O.O=P([O-])([O-])O.[H+]
Status: approved, transport across a membrane, chemically balanced.
Gene Ontology function: GO:0015421 ABC-type oligopeptide transporter activity
Cross-references: EcoCyc TRANS-RXN0-268; MetaCyc TRANS-RXN0-268
Specific form of: a [oligopeptide](in) + ATP + H2O = a [oligopeptide](out) + ADP + phosphate + H(+) (RHEA:14429)

Enzymes curated in Swiss-Prot (4 proteins, 2 organisms):
- Escherichia coli (strain K12): oppD, Oligopeptide transport ATP-binding protein OppD (P76027; physiological direction left-to-right; curator inference; PMID:9495761); oppF, Oligopeptide transport ATP-binding protein OppF (P77737; physiological direction left-to-right; curator inference; PMID:9495761)
- Salmonella typhimurium (strain LT2 / SGSC1412 / ATCC 700720): oppD, Oligopeptide transport ATP-binding protein OppD (P04285; physiological direction left-to-right; curator inference; PMID:3301822); oppF, Oligopeptide transport ATP-binding protein OppF (P08007; physiological direction left-to-right; curator inference; PMID:3301822)
